7-cyano-7-deazaguanine biosynthesis in Yersinia pseudotuberculosis serotype I (strain IP32953)

Class: Purine metabolism

Member: 7-cyano-7-deazaguanine synthase, gene queC (YPTB0966), UniProt Q66DS7, EC 6.3.4.20
  7-carboxy-7-carbaguanine + NH4(+) + 2 ATP => 7-cyano-7-carbaguanine + 2 AMP + 2 diphosphate + 2 H(+) [RHEA:27982]
  7-carboxy-7-carbaguanine + ATP + H(+) => 7-carboxyadenylyl-7-carbaguanine + diphosphate [RHEA:85175]
  7-carboxyadenylyl-7-carbaguanine + NH4(+) => 7-amido-7-carbaguanine + AMP + 2 H(+) [RHEA:85179]
  7-amido-7-carbaguanine + ATP => 7-iminomethyladenylyl-7-carbaguanine + diphosphate [RHEA:85183]
  7-iminomethyladenylyl-7-carbaguanine => 7-cyano-7-carbaguanine + AMP + H(+) [RHEA:85187]
  Cofactors: Zn(2+)
  Function: Catalyzes the ATP-dependent conversion of 7-carboxy-7-deazaguanine (CDG) to 7-cyano-7-deazaguanine (preQ(0)).
  Evidence for the pathway: by sequence model
